Type: protein
Organism: Homo sapiens

Curated causal relations that act on it:
1. Ub:E2 (complex: E2 conjugating enzyme, Ubiquitin) up-regulates the activity of [this protein] by ubiquitination.
  Evidence (PMID 34199813; Homo sapiens): The ubiquitination process is mediated sequentially by three classes of enzymes consisting of a Ub-activating enzyme E1, a Ub-conjugating enzyme E2, and a Ub ligase E3. Ub is first activated by E1 in an adenosine 5′-triphosphate (ATP)-dependent manner t

Regulated entity: PHF7
Identifier: Q9BWX1
Protein name: E3 ubiquitin-protein ligase PHF7